a catechol (Homo sapiens): relations recorded in HumanCyc
Pathway Commons derived these pairs by rule from the database's reactions. Any PMIDs belong to those reactions, and may not test the pair.

a catechol is used to produce S-adenosyl-L-homocysteine zwitterion; guaiacols.
a catechol reacts with S-adenosyl-L-methionine zwitterion.